Loss of periostin activates an AR response
Loss of periostin/OSF-2 in ErbB2/Neu-driven tumors results in androgen receptor-positive molecular apocrine-like tumors with reduced Notch1 activity. Roshan Sriram, et al. Breast Cancer Res. 2015;17(1):7. PMC4355979, F7

Loss of periostin activates an AR response. Through an unknown mechanism, the presence of Postn in the microenvironment stimulates or maintains Notch processing and NICD activity (1). Loss of periostin (2) results in NICD downregulation and AR upregulation by an undefined mechanism (dotted lines). This is accompanied by Hey1 downregulation and the activation of AR target genes without any effect on development. Activation of the AR pathway or Notch signaling is sufficient to drive normal mammary tumor progression. However, in a Postn-deficient environment tumor growth at heterotopic sites is impaired (3).
